# MARK2

Organism: Mus musculus
Source: iPTMnet
Note: the organism is that of the substrates

Substrates (phosphorylation sites) (2):
- Crtc2 (CREB regulated transcription coactivator 2): S171 (UniProt); PMID 16148943
- Hdac7 (histone deacetylase 7): S178 (UniProt); PMID 18509061
